Gonadal Dysgenesis, 45,X
Organism: Homo sapiens
Source: DisGeNet, disease

Members (5):
1. CAT, GH1, NOS2, SOD1, SOD2